n-Decanol (cpd01147) in ModelSEED biochemistry

formula C10H22O, charge 0, mass 158.0; SMILES CCCCCCCCCCO; InChIKey MWKFXSUHUHTGQN-UHFFFAOYSA-N

Synonyms: 1-Decanol; 1-decanol; Decyl alcohol; capric alcohol; caprinic alcohol; decan-1-ol; n-decan-1-ol; n-decyl alcohol

KEGG C01633; MetaCyc CPD-17287; ChEBI 28903

Consumed in:
- Oleoyl-CoA + n-Decanol <=> CoA + Decyl oleate (rxn50779)
- Palmitoyl-CoA + n-Decanol <=> CoA + decanyl hexadecanoate (rxn51855)
- NADP + n-Decanol <=> NADPH + H+ + Decanal (rxn54457)
- O2 + n-Decanol => H2O2 + Decanal (rxn56722)